SMARCC2: pathway-derived functional interactions
Reactome functional interaction network. Organism: Homo sapiens.

- SMARCC2 acts on [activation, catalysis] CCND1.
- SMARCC2 acts on [activation] CDK4, COPRS.
- SMARCC2 acts on [catalysis, same complex, shared input] TCF7L1, TCF7L2.
- SMARCC2 acts on [catalysis] AXIN1, EN1, EN2, H3-3A, H3C1, H3C15, H4C1, MMP7, MYC, MYCL, MYCN, PPARD, TBXT.
- SMARCC2 acts on [expression control] NOTCH3, PCDHB5, USP20.
- SMARCC2 is acted on by [expression control, same complex, shared input] GTF2B.
- SMARCC2 is acted on by [expression control] CTCF, TBP.
- SMARCC2 is functionally linked, without direction, to [predicted, same complex] BAZ1B, CHAF1A, SUPT16H.
- SMARCC2 is functionally linked, without direction, to [same complex, same reaction, shared input] CREBBP, EP300, PRMT5, WDR77.
- SMARCC2 is functionally linked, without direction, to [same complex, shared input] ACTB, ACTL6A, ACTL6B, ARID1A, ARID1B, ARID2, ATF2, BCL11A, BCL11B, BCL7A, BCL7B, BCL7C, BCL9, BICRA, BICRAL, BRD7, BRD9, C19ORF84, CBFB, CHD3, CHD4, CTNNB1, DNMT3A, DNMT3L, DPF1, DPF2, DPF3, GTF2A1, GTF3A, HDAC1, HDAC2, IRF-1, IRF2, IRF3, IRF7, JUN, KAT2B, LEF1, MBD3, MITF, MTA1, MTA2, MTA3, NCOA3, PBRM1, PHF10, PIWIL4, POLR2, PYGO1, PYGO2, RBBP4, RBBP7, RELA, RUNX1, SMAD1, SMAD4, SMARCA2, SMARCA4, SMARCB1, SMARCC1, SMARCD1, SMARCD2, SMARCD3, SMARCE1, SPOCD1, SS18, SS18L1.
- SMARCC2 is functionally linked, without direction, to [same complex] BAF53A, RXRA, TOP2B.
- SMARCC2 is functionally linked, without direction, to [same reaction] IRF4, MED1, SNW1, USF1.
- SMARCC2 is inhibited by (-) [inhibition, same complex, shared input] NR3C1.